Plcb4, phospholipase C, beta 4 (Rattus norvegicus)
==================================================

Lipid-related gene in the LIPID MAPS Proteome Database (LMP012457). Gene ID 25031. UniProt Q9QW07.

Synonyms: Beta4aa; RATBETA4AA;
Alternate names: 1-phosphatidylinositol 4,5-bisphosphate phosphodiesterase beta-4; PLC-beta-4; phospholipase C-beta-4; phosphoinositide phospholipase C; phosphoinositide phospholipase C-beta-4; 1-phosphatidylinositol-4,5-bisphosphate phosphodiesterase beta-4;
Map Location: 3q36
EC Number: 3.1.4.11
Summary: phospholipase C isozyme; may play a role in phototransduction [RGD, Feb 2006]
Catalytic Activity: 1-phosphatidyl-1D-myo-inositol 4,5- bisphosphate + H(2)O = 1D-myo-inositol 1,4,5-trisphosphate + diacylglycerol.
Cofactor: Name=Ca(2+); Xref=ChEBI:CHEBI:29108;
Function: The production of the second messenger molecules diacylglycerol (DAG) and inositol 1,4,5-trisphosphate (IP3) is mediated by activated phosphatidylinositol-specific phospholipase C enzymes. This form has a role in retina signal transduction.
Similarity: Contains 1 C2 domain. {ECO:0000255 PROSITE- ProRule:PRU00041}.
Similarity: Contains 1 PI-PLC X-box domain. {ECO:0000255 PROSITE- ProRule:PRU00270}.
Similarity: Contains 1 PI-PLC Y-box domain. {ECO:0000255 PROSITE- ProRule:PRU00271}.
Tissue Specificity: Preferentially expressed in the retina.
KEGG pathways: Adrenergic signaling in cardiomyocytes; African trypanosomiasis; Alzheimer's disease; Amoebiasis; Calcium signaling pathway; cGMP-PKG signaling pathway; Chagas disease (American trypanosomiasis); Chemokine signaling pathway; Cholinergic synapse; Circadian entrainment; Dopaminergic synapse; Endocrine and other factor-regulated calcium reabsorption; Estrogen signaling pathway; Gap junction; Gastric acid secretion; Glutamatergic synapse; GnRH signaling pathway; Huntington's disease; Inflammatory mediator regulation of TRP channels; Inositol phosphate metabolism; Inositol phosphate metabolism, PI=> PIP2 => Ins(1,4,5)P3 => Ins(1,3,4,5)P4; Insulin secretion; Long-term depression; Long-term potentiation; Melanogenesis; Metabolic pathways; Oxytocin signaling pathway; Pancreatic secretion; Phosphatidylinositol signaling system; Platelet activation; Rap1 signaling pathway; Retrograde endocannabinoid signaling; Salivary secretion; Serotonergic synapse; Thyroid hormone signaling pathway; Thyroid hormone synthesis; Vascular smooth muscle contraction; Wnt signaling pathway
GO function: calcium ion binding (IEA); mitogen-activated protein kinase binding (IPI); phosphatidylinositol phospholipase C activity (IEA); signal transducer activity (IEA)
GO process: intracellular signal transduction (IEA); lipid catabolic process (IEA); negative regulation of potassium ion transport (IMP); phototransduction (NAS)
GO component: cytoplasm (IDA)
Domains: C2 domain; EF-hand domain pair; PLC-like phosphodiesterase, TIM beta/alpha-barrel domain; Phosphatidylinositol-4, 5-bisphosphate phosphodiesterase beta; Phosphatidylinositol-4, 5-bisphosphate phosphodiesterase beta, conserved site; Phosphoinositide phospholipase C family; Phospholipase C, phosphatidylinositol-specific , X domain; Phospholipase C, phosphatidylinositol-specific, Y domain; Phospholipase C, phosphoinositol-specific, EF-hand-like; Pleckstrin homology-like domain